Organism: Mus musculus
Source: CORUM 5.0

Subunits:
1. Cebpb
2. Hmga1
3. Sp1

Complex: Cebpb-Hmga1-Sp1 complex